Transcription factor: E(spl)m8-HLH (Enhancer of split m8, helix-loop-helix)
Species: Drosophila melanogaster
Database: DroID transcription factor to gene interactions

Targets from REDfly-18-JAN-11 (4):
ac E(spl)m8-HLH l(1)sc sc
